L-tryptophan biosynthesis in Bacillus pumilus (strain SAFR-032)

Class: Amino-acid biosynthesis

Sub-pathway: L-tryptophan from chorismate
Step 2 of 5: Anthranilate phosphoribosyltransferase, gene trpD (BPUM_1998), UniProt A8FEK1, EC 2.4.2.18
  N-(5-phospho-beta-D-ribosyl)anthranilate + diphosphate = 5-phospho-alpha-D-ribose 1-diphosphate + anthranilate [RHEA:11768]
  Cofactors: Mg(2+)
  Function: Catalyzes the transfer of the phosphoribosyl group of 5-phosphorylribose-1-pyrophosphate (PRPP) to anthranilate to yield N-(5'-phosphoribosyl)-anthranilate (PRA).
  Evidence for the pathway: by sequence model
Step 4 of 5: Indole-3-glycerol phosphate synthase, gene trpC (BPUM_1997), UniProt A8FEK0, EC 4.1.1.48
  1-(2-carboxyphenylamino)-1-deoxy-D-ribulose 5-phosphate + H(+) = (1S,2R)-1-C-(indol-3-yl)glycerol 3-phosphate + CO2 + H2O [RHEA:23476]
  Evidence for the pathway: by sequence model
Step 5 of 5: Tryptophan synthase alpha chain, gene trpA (BPUM_1994), UniProt A8FEJ7, EC 4.2.1.20
  (1S,2R)-1-C-(indol-3-yl)glycerol 3-phosphate + L-serine = D-glyceraldehyde 3-phosphate + L-tryptophan + H2O [RHEA:10532]
  Function: The alpha subunit is responsible for the aldol cleavage of indoleglycerol phosphate to indole and glyceraldehyde 3-phosphate.
  Evidence for the pathway: by sequence model
Step 5 of 5: Tryptophan synthase beta chain, gene trpB (BPUM_1995), UniProt A8FEJ8, EC 4.2.1.20
  (1S,2R)-1-C-(indol-3-yl)glycerol 3-phosphate + L-serine = D-glyceraldehyde 3-phosphate + L-tryptophan + H2O [RHEA:10532]
  Cofactors: pyridoxal 5'-phosphate
  Evidence for the pathway: by sequence model
